MNXR186108: acyl-CoA (9+3)-desaturase

Reaction: (9Z)-octadecenoyl-CoA + 2 FERROCYTOCHROME-B5 + O2 = 2 FERRICYTOCHROME-B5 + (9Z,12Z)-octadecadienoyl-CoA + 2 H2O
Not balanced or not checked.
Compounds:
- (9Z)-octadecenoyl-CoA (MNXM1364155; chebi:57387), C39H64N7O17P3S, charge -4, SMILES CCCCCCCC/C=C\CCCCCCCC(=O)SCCNC(=O)CCNC(=O)[C@H](O)C(C)(C)COP(=O)([O-])OP(=O)([O-])OC[C@H]1O[C@@H](N2C=NC3=C2N=CN=C3N)[C@H](O)[C@@H]1OP(=O)([O-])[O-]
- FERROCYTOCHROME-B5 (MNXM726613; seedM:cpd27031), C34H30FeN4O4*, charge -2, SMILES [*][Fe-2]123N4C5=CC6=C(C=C)C(C)=C(C=C7C(C)=C(CCC(=O)[O-])C(=[N+]71)[CH+]C1=C(CCC(=O)[O-])C(C)=C(C=C4C(C=C)=C5C)N12)N63
- O2 (MNXM735438; chebi:15379), O2, charge 0, SMILES O=O
- FERRICYTOCHROME-B5 (MNXM726595; seedM:cpd27029), C34H30FeN4O4*, charge -1, SMILES [*][Fe-]123N4C5=CC6=C(C=C)C(C)=C(C=C7C(C)=C(CCC(=O)[O-])C(=[N+]71)[CH+]C1=C(CCC(=O)[O-])C(C)=C(C=C4C(C=C)=C5C)N12)N63
- (9Z,12Z)-octadecadienoyl-CoA (MNXM735506; chebi:57383), C39H62N7O17P3S, charge -4, SMILES CCCCC/C=C\C/C=C\CCCCCCCC(=O)SCCNC(=O)CCNC(=O)[C@H](O)C(C)(C)COP(=O)([O-])OP(=O)([O-])OC[C@H]1O[C@@H](N2C=NC3=C2N=CN=C3N)[C@H](O)[C@@H]1OP(=O)([O-])[O-]
- H2O (WATER; mnx:WATER), H2O, charge 0, SMILES [H]O[H]
EC numbers: 1.14.19.6 (acyl-CoA (9+3)-desaturase)

The same reaction in each source database:
- ModelSEED rxn45103: O2 + 2 H+ + cis-octadec-9-enoyl-coa + 2 FERROCYTOCHROME-B5 = 2 H2O + Linoleoyl-CoA + 2 FERRICYTOCHROME-B5
